2-(4-morpholinyl)-8-phenyl-4H-1-benzopyran-4-one (part 4 of 10)
Homo sapiens, Comparative Toxicogenomics Database, MeSH C085911

- 2-(4-morpholinyl)-8-phenyl-4H-1-benzopyran-4-one inhibits the reaction [ERBB2 results in decreased susceptibility to Etoposide] (PMID 21712253)
- 2-(4-morpholinyl)-8-phenyl-4H-1-benzopyran-4-one inhibits the reaction [ERBB2 results in decreased susceptibility to Fluorouracil] (PMID 21712253)
- 2-(4-morpholinyl)-8-phenyl-4H-1-benzopyran-4-one inhibits the reaction [ERBB2 results in decreased susceptibility to Mitoxantrone] (PMID 21712253)
- 2-(4-morpholinyl)-8-phenyl-4H-1-benzopyran-4-one inhibits the reaction [ERBB2 results in decreased susceptibility to Paclitaxel] (PMID 21712253)
- 2-(4-morpholinyl)-8-phenyl-4H-1-benzopyran-4-one promotes the reaction [beta-hexachlorocyclohexane promotes the reaction [ERBB2 protein binds to ERBB3 protein]] (PMID 12439862)
- 2-(4-morpholinyl)-8-phenyl-4H-1-benzopyran-4-one promotes the reaction [kahweol results in decreased expression of ERBB2 mRNA] (PMID 30205135)
- kahweol promotes the reaction [2-(4-morpholinyl)-8-phenyl-4H-1-benzopyran-4-one results in decreased expression of ERBB2 mRNA] (PMID 30205135)
- 2-(4-morpholinyl)-8-phenyl-4H-1-benzopyran-4-one inhibits the reaction [27-hydroxycholesterol results in decreased expression of ERVFRD-1 protein] (PMID 38180513)
- 2-(4-morpholinyl)-8-phenyl-4H-1-benzopyran-4-one inhibits the reaction [27-hydroxycholesterol results in decreased expression of ERVW-1 protein] (PMID 38180513)
- 2-(4-morpholinyl)-8-phenyl-4H-1-benzopyran-4-one inhibits the reaction [IGF1 protein affects the localization of ESR1 protein] (PMID 15947004)
- 2-(4-morpholinyl)-8-phenyl-4H-1-benzopyran-4-one inhibits the reaction [bisphenol A results in increased expression of ESRRG mRNA] (PMID 27038254)
- 2-(4-morpholinyl)-8-phenyl-4H-1-benzopyran-4-one inhibits the reaction [bisphenol A results in increased expression of ESRRG protein] (PMID 27038254)
- 2-(4-morpholinyl)-8-phenyl-4H-1-benzopyran-4-one inhibits the reaction [Poly I-C results in decreased expression of F11R protein] (PMID 20932985)
- 2-(4-morpholinyl)-8-phenyl-4H-1-benzopyran-4-one inhibits the reaction [F2 protein results in increased localization of Calcium] (PMID 19814731)
- 2-(4-morpholinyl)-8-phenyl-4H-1-benzopyran-4-one inhibits the reaction [Asbestos, Crocidolite results in increased expression of F3 mRNA] (PMID 15371228)
- 2-(4-morpholinyl)-8-phenyl-4H-1-benzopyran-4-one inhibits the reaction [tamibarotene results in decreased expression of F3 mRNA] (PMID 15020266)
- 2-(4-morpholinyl)-8-phenyl-4H-1-benzopyran-4-one promotes the reaction [Histamine results in increased expression of F3] (PMID 16009787)
- 2-(4-morpholinyl)-8-phenyl-4H-1-benzopyran-4-one promotes the reaction [[Methionine deficiency co-treated with Choline deficiency] results in decreased expression of FABP1 mRNA] (PMID 25712622)
- 2-(4-morpholinyl)-8-phenyl-4H-1-benzopyran-4-one inhibits the reaction [FAM168A results in decreased susceptibility to Cisplatin] (PMID 23251525)
- [2-(4-morpholinyl)-8-phenyl-4H-1-benzopyran-4-one inhibits the reaction [FAM168A results in decreased susceptibility to Cisplatin]] which results in increased cleavage of PARP1 protein (PMID 23251525)
- 2-(4-morpholinyl)-8-phenyl-4H-1-benzopyran-4-one inhibits the reaction [FGF7 protein results in increased expression of FAS protein] (PMID 16162944)
- 2-(4-morpholinyl)-8-phenyl-4H-1-benzopyran-4-one promotes the reaction [Emodin results in increased expression of FAS protein] (PMID 27032576)
- 2-(4-morpholinyl)-8-phenyl-4H-1-benzopyran-4-one promotes the reaction [Emodin results in increased expression of FASLG protein] (PMID 27032576)
- 2-(4-morpholinyl)-8-phenyl-4H-1-benzopyran-4-one promotes the reaction [kahweol results in decreased expression of FASN mRNA] (PMID 30205135)
- 2-(4-morpholinyl)-8-phenyl-4H-1-benzopyran-4-one promotes the reaction [kahweol results in decreased expression of FASN protein] (PMID 30205135)
- kahweol promotes the reaction [2-(4-morpholinyl)-8-phenyl-4H-1-benzopyran-4-one results in decreased expression of FASN mRNA] (PMID 30205135)
- kahweol promotes the reaction [2-(4-morpholinyl)-8-phenyl-4H-1-benzopyran-4-one results in decreased expression of FASN protein] (PMID 30205135)
- 2-(4-morpholinyl)-8-phenyl-4H-1-benzopyran-4-one inhibits the reaction [FGF2 protein results in increased expression of and results in increased activity of HIF1A protein] (PMID 15631803)
- 2-(4-morpholinyl)-8-phenyl-4H-1-benzopyran-4-one inhibits the reaction [Sodium Chloride results in increased expression of FGF2 mRNA] (PMID 26800359)
- 2-(4-morpholinyl)-8-phenyl-4H-1-benzopyran-4-one inhibits the reaction [FGF7 protein results in increased expression of SCD protein] (PMID 16162944)
- 2-(4-morpholinyl)-8-phenyl-4H-1-benzopyran-4-one inhibits the reaction [FGF7 protein results in increased expression of SREBF1 protein] (PMID 16162944)
- 2-(4-morpholinyl)-8-phenyl-4H-1-benzopyran-4-one inhibits the reaction [nickel monoxide analog results in increased expression of FN1 protein] (PMID 33895847)
- 2-(4-morpholinyl)-8-phenyl-4H-1-benzopyran-4-one inhibits the reaction [bisphenol A results in decreased expression of FOXA1 protein] (PMID 26363213)
- 2-(4-morpholinyl)-8-phenyl-4H-1-benzopyran-4-one promotes the reaction [[Methionine deficiency co-treated with Choline deficiency] results in decreased expression of FOXA1 mRNA] (PMID 25712622)
- [2-(4-morpholinyl)-8-phenyl-4H-1-benzopyran-4-one co-treated with Hydrogen Peroxide] results in increased expression of FOXO1 mRNA (PMID 30265530)
- 2-(4-morpholinyl)-8-phenyl-4H-1-benzopyran-4-one inhibits the reaction [Dexamethasone inhibits the reaction [sodium bisulfide results in decreased phosphorylation of FOXO1 protein]] (PMID 32404561)
- 2-(4-morpholinyl)-8-phenyl-4H-1-benzopyran-4-one inhibits the reaction [Simvastatin results in decreased localization of FOXO1 protein] (PMID 12438947)
- 2-(4-morpholinyl)-8-phenyl-4H-1-benzopyran-4-one inhibits the reaction [tricarbonyldichlororuthenium (II) dimer results in increased phosphorylation of FOXO1 protein] (PMID 26385185)
- 2-(4-morpholinyl)-8-phenyl-4H-1-benzopyran-4-one affects the localization of and results in increased activity of FOXO3 protein (PMID 19211844)
- 2-(4-morpholinyl)-8-phenyl-4H-1-benzopyran-4-one inhibits the reaction [1-(4-(6-bromobenzo(1,3)dioxol-5-yl)-3a,4,5,9b-tetrahydro-3H-cyclopenta(c)quinolin-8-yl)ethanone affects the localization of FOXO3 protein] (PMID 26470790)
- 2-(4-morpholinyl)-8-phenyl-4H-1-benzopyran-4-one inhibits the reaction [2,3',4,4',5-pentachlorobiphenyl results in increased phosphorylation of FOXO3 protein] (PMID 25644787)
- 2-(4-morpholinyl)-8-phenyl-4H-1-benzopyran-4-one inhibits the reaction [Estradiol affects the localization of FOXO3 protein] (PMID 26470790)
- 2-(4-morpholinyl)-8-phenyl-4H-1-benzopyran-4-one promotes the reaction [Benzo(a)pyrene results in decreased phosphorylation of FOXO4 protein] (PMID 30726812)
- 2-(4-morpholinyl)-8-phenyl-4H-1-benzopyran-4-one promotes the reaction [PHB1 protein inhibits the reaction [FSHB protein results in increased secretion of Estradiol]] (PMID 23254195)
- 2-(4-morpholinyl)-8-phenyl-4H-1-benzopyran-4-one promotes the reaction [PHB1 protein results in decreased activity of FSHB protein] (PMID 23254195)
- 2-(4-morpholinyl)-8-phenyl-4H-1-benzopyran-4-one inhibits the reaction [2-tert-butylhydroquinone results in increased expression of FTH1 mRNA] (PMID 23829535)
- 2-(4-morpholinyl)-8-phenyl-4H-1-benzopyran-4-one inhibits the reaction [Resveratrol results in increased expression of FTH1 mRNA] (PMID 23829535)
- 2-(4-morpholinyl)-8-phenyl-4H-1-benzopyran-4-one inhibits the reaction [IFNG protein results in increased expression of GBP1 mRNA] (PMID 15994321)
- 2-(4-morpholinyl)-8-phenyl-4H-1-benzopyran-4-one inhibits the reaction [LPL protein promotes the reaction [IFNG protein results in increased expression of GBP1 mRNA]] (PMID 15994321)
- 2-(4-morpholinyl)-8-phenyl-4H-1-benzopyran-4-one inhibits the reaction [cinnamaldehyde results in increased expression of GCLC protein] (PMID 21469739)
- 2-(4-morpholinyl)-8-phenyl-4H-1-benzopyran-4-one inhibits the reaction [salvin results in increased expression of GCLC protein] (PMID 26577515, 26686574)
- 2-(4-morpholinyl)-8-phenyl-4H-1-benzopyran-4-one inhibits the reaction [Ursodeoxycholic Acid results in increased expression of GCLC mRNA] (PMID 19073151)
- 2-(4-morpholinyl)-8-phenyl-4H-1-benzopyran-4-one inhibits the reaction [salvin results in increased expression of GCLM protein] (PMID 26577515, 26686574)
- 2-(4-morpholinyl)-8-phenyl-4H-1-benzopyran-4-one inhibits the reaction [Ursodeoxycholic Acid results in increased expression of GCLM mRNA] (PMID 19073151)
- 2-(4-morpholinyl)-8-phenyl-4H-1-benzopyran-4-one inhibits the reaction [27-hydroxycholesterol results in decreased expression of GCM1 protein] (PMID 38180513)
- 2-(4-morpholinyl)-8-phenyl-4H-1-benzopyran-4-one inhibits the reaction [Trichloroethylene results in increased expression of GJA1 protein] (PMID 34896440)
- 2-(4-morpholinyl)-8-phenyl-4H-1-benzopyran-4-one inhibits the reaction [Fluorometholone inhibits the reaction [Glucose results in increased activity of GLB1 protein]] (PMID 35264022)
- [HSPA1A protein co-treated with 2-(4-morpholinyl)-8-phenyl-4H-1-benzopyran-4-one co-treated with Formaldehyde] results in increased expression of GLI2 protein (PMID 30600586)
- 2-(4-morpholinyl)-8-phenyl-4H-1-benzopyran-4-one inhibits the reaction [THPO protein results in increased expression of GP1BA protein] (PMID 20523355)
- 2-(4-morpholinyl)-8-phenyl-4H-1-benzopyran-4-one inhibits the reaction [voacangine inhibits the reaction [Oxygen deficiency results in decreased expression of GPX4 protein]] (PMID 38666302)
- 2-(4-morpholinyl)-8-phenyl-4H-1-benzopyran-4-one promotes the reaction [Oxygen deficiency results in decreased expression of GPX4 protein] (PMID 38666302)
- 2-(4-morpholinyl)-8-phenyl-4H-1-benzopyran-4-one inhibits the reaction [Resveratrol results in increased phosphorylation of GSK3A protein] (PMID 14750165)
- 2-(4-morpholinyl)-8-phenyl-4H-1-benzopyran-4-one results in decreased phosphorylation of and results in increased activity of GSK3A protein (PMID 19661225)
- 2-(4-morpholinyl)-8-phenyl-4H-1-benzopyran-4-one inhibits the reaction [IGF1 protein promotes the reaction [1-Methyl-4-phenylpyridinium results in increased phosphorylation of GSK3B protein]] (PMID 20064577)
- 2-(4-morpholinyl)-8-phenyl-4H-1-benzopyran-4-one inhibits the reaction [Polychlorinated Biphenyls analog results in decreased expression of GSK3B protein] (PMID 24361488)
- 2-(4-morpholinyl)-8-phenyl-4H-1-benzopyran-4-one inhibits the reaction [Resveratrol results in increased phosphorylation of and results in increased activity of GSK3B protein] (PMID 20696143)
- 2-(4-morpholinyl)-8-phenyl-4H-1-benzopyran-4-one inhibits the reaction [Resveratrol results in increased phosphorylation of GSK3B protein] (PMID 14750165)
- 2-(4-morpholinyl)-8-phenyl-4H-1-benzopyran-4-one inhibits the reaction [[sodium arsenite results in increased abundance of Arsenic] which results in increased phosphorylation of GSK3B protein] (PMID 39818140)
- 2-(4-morpholinyl)-8-phenyl-4H-1-benzopyran-4-one inhibits the reaction [sodium arsenite results in increased phosphorylation of GSK3B protein] (PMID 37853848)
- 2-(4-morpholinyl)-8-phenyl-4H-1-benzopyran-4-one inhibits the reaction [Temozolomide results in increased phosphorylation of GSK3B protein] (PMID 31758290)
- 2-(4-morpholinyl)-8-phenyl-4H-1-benzopyran-4-one inhibits the reaction [Zinc results in increased phosphorylation of GSK3B protein] (PMID 17513037)
- 2-(4-morpholinyl)-8-phenyl-4H-1-benzopyran-4-one promotes the reaction [celastrol results in decreased phosphorylation of GSK3B protein] (PMID 31715269)
- 2-(4-morpholinyl)-8-phenyl-4H-1-benzopyran-4-one promotes the reaction [Resveratrol results in decreased phosphorylation of and results in decreased activity of GSK3B protein] (PMID 20696143)
- 2-(4-morpholinyl)-8-phenyl-4H-1-benzopyran-4-one promotes the reaction [ZH-2 compound results in decreased phosphorylation of GSK3B protein] (PMID 32877639)
- 2-(4-morpholinyl)-8-phenyl-4H-1-benzopyran-4-one results in decreased phosphorylation of and results in increased activity of GSK3B protein (PMID 15942663, 19661225)
- [2-(4-morpholinyl)-8-phenyl-4H-1-benzopyran-4-one results in decreased phosphorylation of GSK3B protein] which results in decreased susceptibility to Bleomycin (PMID 19429264)
- GSK3B mutant form inhibits the reaction [2-(4-morpholinyl)-8-phenyl-4H-1-benzopyran-4-one results in increased expression of LGALS3 protein] (PMID 21821001)
- GSK3B results in decreased susceptibility to 2-(4-morpholinyl)-8-phenyl-4H-1-benzopyran-4-one (PMID 21821001)
- Tamoxifen promotes the reaction [2-(4-morpholinyl)-8-phenyl-4H-1-benzopyran-4-one results in decreased phosphorylation of GSK3B protein] (PMID 22046442)
- 2-(4-morpholinyl)-8-phenyl-4H-1-benzopyran-4-one inhibits the reaction [salvin results in increased expression of GSR protein] (PMID 26577515, 26686574)
- 2-(4-morpholinyl)-8-phenyl-4H-1-benzopyran-4-one inhibits the reaction [Ursodeoxycholic Acid results in increased expression of GSS mRNA] (PMID 19073151)
- 2-(4-morpholinyl)-8-phenyl-4H-1-benzopyran-4-one inhibits the reaction [sulforaphane results in increased expression of GSTA1 mRNA] (PMID 15090468)
- 2-(4-morpholinyl)-8-phenyl-4H-1-benzopyran-4-one inhibits the reaction [salvin inhibits the reaction [Oxidopamine results in decreased expression of GSTP1 protein]] (PMID 25271104)
- 2-(4-morpholinyl)-8-phenyl-4H-1-benzopyran-4-one inhibits the reaction [salvin results in increased expression of GSTP1 protein] (PMID 25271104, 26577515)
- 2-(4-morpholinyl)-8-phenyl-4H-1-benzopyran-4-one inhibits the reaction [Tetradecanoylphorbol Acetate results in decreased expression of GYPA protein] (PMID 20523355)
- 2-(4-morpholinyl)-8-phenyl-4H-1-benzopyran-4-one inhibits the reaction [4-(N-methyl-N-nitrosamino)-1-(3-pyridyl)-1-butanone results in increased expression of H2AX protein] (PMID 34784199)
- 2-(4-morpholinyl)-8-phenyl-4H-1-benzopyran-4-one inhibits the reaction [4-hydroxyestradiol results in increased expression of HIF1A protein] (PMID 15050414)
- 2-(4-morpholinyl)-8-phenyl-4H-1-benzopyran-4-one inhibits the reaction [Cadmium Chloride results in increased expression of HIF1A protein] (PMID 21984483)
- 2-(4-morpholinyl)-8-phenyl-4H-1-benzopyran-4-one inhibits the reaction [cobaltous chloride results in increased activity of HIF1A protein] (PMID 17082639, 19808899)
- 2-(4-morpholinyl)-8-phenyl-4H-1-benzopyran-4-one inhibits the reaction [cobaltous chloride results in increased expression of HIF1A protein] (PMID 17015263, 17082639, 17307335)
- 2-(4-morpholinyl)-8-phenyl-4H-1-benzopyran-4-one inhibits the reaction [deoxynivalenol results in increased expression of HIF1A mRNA] (PMID 34677630)
- 2-(4-morpholinyl)-8-phenyl-4H-1-benzopyran-4-one inhibits the reaction [IGF1 protein results in increased expression of HIF1A protein] (PMID 16682453)
- 2-(4-morpholinyl)-8-phenyl-4H-1-benzopyran-4-one inhibits the reaction [Lipopolysaccharides results in increased expression of HIF1A mRNA] (PMID 34978009)
- 2-(4-morpholinyl)-8-phenyl-4H-1-benzopyran-4-one inhibits the reaction [Oxygen deficiency results in increased expression of HIF1A mRNA] (PMID 11424089, 18924134, 19640849)
- 2-(4-morpholinyl)-8-phenyl-4H-1-benzopyran-4-one inhibits the reaction [Oxygen deficiency results in increased expression of HIF1A protein] (PMID 17307335, 19808899, 20524035)
- 2-(4-morpholinyl)-8-phenyl-4H-1-benzopyran-4-one inhibits the reaction [sodium arsenite results in increased expression of HIF1A protein] (PMID 23968725)
- 2-(4-morpholinyl)-8-phenyl-4H-1-benzopyran-4-one inhibits the reaction [Tobacco Smoke Pollution results in increased expression of HIF1A protein] (PMID 21544845)
- 2-(4-morpholinyl)-8-phenyl-4H-1-benzopyran-4-one promotes the reaction [fosbretabulin analog results in decreased expression of HIF1A protein] (PMID 35122754)
- 2-(4-morpholinyl)-8-phenyl-4H-1-benzopyran-4-one promotes the reaction [fosbretabulin analog results in decreased expression of HK2 protein] (PMID 35122754)
- 2-(4-morpholinyl)-8-phenyl-4H-1-benzopyran-4-one affects the reaction [swietenine affects the reaction [Hydrogen Peroxide affects the expression of HMOX1 mRNA]] (PMID 36880193)
- 2-(4-morpholinyl)-8-phenyl-4H-1-benzopyran-4-one affects the reaction [swietenine affects the reaction [Hydrogen Peroxide affects the expression of HMOX1 protein]] (PMID 36880193)
- 2-(4-morpholinyl)-8-phenyl-4H-1-benzopyran-4-one inhibits the reaction [2''-galloylhyperin results in increased expression of HMOX1 protein] (PMID 28213291)
- 2-(4-morpholinyl)-8-phenyl-4H-1-benzopyran-4-one inhibits the reaction [[3-hydroxy-4-prenyl-5-methoxystilbene-2-carboxylic acid results in increased activity of NFE2L2 protein] which results in increased expression of HMOX1 protein] (PMID 23535287)
- 2-(4-morpholinyl)-8-phenyl-4H-1-benzopyran-4-one inhibits the reaction [Acrolein results in increased expression of HMOX1 mRNA] (PMID 18048804)
- 2-(4-morpholinyl)-8-phenyl-4H-1-benzopyran-4-one inhibits the reaction [cinnamaldehyde results in increased expression of HMOX1 protein] (PMID 21469739)
- 2-(4-morpholinyl)-8-phenyl-4H-1-benzopyran-4-one inhibits the reaction [Curcumin results in increased expression of HMOX1 protein] (PMID 18357586, 20938987)
- 2-(4-morpholinyl)-8-phenyl-4H-1-benzopyran-4-one inhibits the reaction [deoxynivalenol results in increased expression of HMOX1 mRNA] (PMID 34677630)
- 2-(4-morpholinyl)-8-phenyl-4H-1-benzopyran-4-one inhibits the reaction [ginsenoside Rb1 results in increased expression of HMOX1 protein] (PMID 19781563)
- 2-(4-morpholinyl)-8-phenyl-4H-1-benzopyran-4-one inhibits the reaction [Hydrogen Peroxide affects the expression of HMOX1 protein] (PMID 36880193)
- 2-(4-morpholinyl)-8-phenyl-4H-1-benzopyran-4-one inhibits the reaction [Hydrogen Peroxide results in increased expression of HMOX1 protein] (PMID 21366594)
- 2-(4-morpholinyl)-8-phenyl-4H-1-benzopyran-4-one inhibits the reaction [kahweol results in increased expression of and results in increased activity of HMOX1 protein] (PMID 31306736)
- 2-(4-morpholinyl)-8-phenyl-4H-1-benzopyran-4-one inhibits the reaction [KIT protein polymorphism results in increased expression of HMOX1 protein] (PMID 17420286)
- 2-(4-morpholinyl)-8-phenyl-4H-1-benzopyran-4-one inhibits the reaction [Lansoprazole results in increased expression of HMOX1 mRNA] (PMID 19764090)
- 2-(4-morpholinyl)-8-phenyl-4H-1-benzopyran-4-one inhibits the reaction [lead acetate results in increased expression of HMOX1 protein] (PMID 26542248)
- 2-(4-morpholinyl)-8-phenyl-4H-1-benzopyran-4-one inhibits the reaction [pachastrissamine analog results in increased expression of HMOX1 protein] (PMID 35123989)
- 2-(4-morpholinyl)-8-phenyl-4H-1-benzopyran-4-one inhibits the reaction [Plant Extracts results in increased expression of HMOX1 protein] (PMID 21840424)
- 2-(4-morpholinyl)-8-phenyl-4H-1-benzopyran-4-one inhibits the reaction [rutacarpine results in increased expression of HMOX1 mRNA] (PMID 28025122)
- 2-(4-morpholinyl)-8-phenyl-4H-1-benzopyran-4-one inhibits the reaction [rutacarpine results in increased expression of HMOX1 protein] (PMID 28025122)
- 2-(4-morpholinyl)-8-phenyl-4H-1-benzopyran-4-one inhibits the reaction [salvin results in increased expression of HMOX1 protein] (PMID 26686574)
- 2-(4-morpholinyl)-8-phenyl-4H-1-benzopyran-4-one inhibits the reaction [Sesquiterpenes analog results in increased expression of HMOX1 protein] (PMID 30672058)
- 2-(4-morpholinyl)-8-phenyl-4H-1-benzopyran-4-one inhibits the reaction [shogaol metabolite results in increased expression of HMOX1 protein] (PMID 25148906)
- 2-(4-morpholinyl)-8-phenyl-4H-1-benzopyran-4-one inhibits the reaction [shogaol results in increased expression of HMOX1 protein] (PMID 25148906)
- 2-(4-morpholinyl)-8-phenyl-4H-1-benzopyran-4-one inhibits the reaction [Simvastatin results in increased expression of HMOX1 mRNA] (PMID 20594940)
- 2-(4-morpholinyl)-8-phenyl-4H-1-benzopyran-4-one inhibits the reaction [Simvastatin results in increased stability of HMOX1 mRNA] (PMID 20594940)
- 2-(4-morpholinyl)-8-phenyl-4H-1-benzopyran-4-one inhibits the reaction [spiraeoside inhibits the reaction [Glucose results in decreased expression of HMOX1 protein]] (PMID 32602595)
- 2-(4-morpholinyl)-8-phenyl-4H-1-benzopyran-4-one inhibits the reaction [sulforaphane results in increased expression of HMOX1 protein] (PMID 22019695, 30965051)
- 2-(4-morpholinyl)-8-phenyl-4H-1-benzopyran-4-one inhibits the reaction [thymoquinone results in increased expression of HMOX1 protein] (PMID 24355171)
- 2-(4-morpholinyl)-8-phenyl-4H-1-benzopyran-4-one inhibits the reaction [tricarbonyldichlororuthenium (II) dimer results in increased expression of HMOX1 mRNA] (PMID 26385185)
- 2-(4-morpholinyl)-8-phenyl-4H-1-benzopyran-4-one inhibits the reaction [tricarbonyldichlororuthenium (II) dimer results in increased expression of HMOX1 protein] (PMID 26385185)
- 2-(4-morpholinyl)-8-phenyl-4H-1-benzopyran-4-one promotes the reaction [Cadmium Chloride results in increased expression of HMOX1 protein] (PMID 22659318)
- 2-(4-morpholinyl)-8-phenyl-4H-1-benzopyran-4-one results in decreased susceptibility to [surfactin peptide results in increased expression of HMOX1 mRNA] (PMID 20833156)
- 2-(4-morpholinyl)-8-phenyl-4H-1-benzopyran-4-one results in decreased susceptibility to [surfactin peptide results in increased expression of HMOX1 protein] (PMID 20833156)
- 2-(4-morpholinyl)-8-phenyl-4H-1-benzopyran-4-one inhibits the reaction [HRAS protein inhibits the reaction [1,25-dihydroxyvitamin D results in increased activity of VDR protein]] (PMID 18829283)
- 2-(4-morpholinyl)-8-phenyl-4H-1-benzopyran-4-one inhibits the reaction [HRAS protein mutant form results in increased expression of MIR146A mRNA] (PMID 30619488)
- 2-(4-morpholinyl)-8-phenyl-4H-1-benzopyran-4-one inhibits the reaction [HRAS protein results in increased activity of MMP2 protein] (PMID 23877152)
- 2-(4-morpholinyl)-8-phenyl-4H-1-benzopyran-4-one inhibits the reaction [Oxygen deficiency results in increased expression of HSF1 mRNA] (PMID 11424089)
- 2-(4-morpholinyl)-8-phenyl-4H-1-benzopyran-4-one inhibits the reaction [squamosamide results in increased expression of HSF1 protein modified form] (PMID 21295016)
- 2-(4-morpholinyl)-8-phenyl-4H-1-benzopyran-4-one inhibits the reaction [Arsenic Trioxide results in increased expression of HSP27 protein] (PMID 15665116)
- 2-(4-morpholinyl)-8-phenyl-4H-1-benzopyran-4-one inhibits the reaction [Thapsigargin results in increased expression of HSPA5 mRNA] (PMID 19428936)
- 2-(4-morpholinyl)-8-phenyl-4H-1-benzopyran-4-one inhibits the reaction [Glucose results in increased phosphorylation of HSPB1 protein] (PMID 25373458)
- 2-(4-morpholinyl)-8-phenyl-4H-1-benzopyran-4-one promotes the reaction [IAPP protein promotes the reaction [Rosiglitazone results in increased expression of IRS2 protein]] (PMID 16204373)
- 2-(4-morpholinyl)-8-phenyl-4H-1-benzopyran-4-one inhibits the reaction [IFNG protein results in increased expression of ICAM1 mRNA] (PMID 15994321)
- 2-(4-morpholinyl)-8-phenyl-4H-1-benzopyran-4-one inhibits the reaction [LPL protein promotes the reaction [IFNG protein results in increased expression of ICAM1 mRNA]] (PMID 15994321)
- 2-(4-morpholinyl)-8-phenyl-4H-1-benzopyran-4-one inhibits the reaction [Particulate Matter results in increased expression of ICAM1 protein] (PMID 25876056, 29329563)
- 2-(4-morpholinyl)-8-phenyl-4H-1-benzopyran-4-one inhibits the reaction [IFNG protein results in decreased phosphorylation of STAT3 protein] (PMID 16427044)
- 2-(4-morpholinyl)-8-phenyl-4H-1-benzopyran-4-one inhibits the reaction [IFNG protein results in increased expression of RNF213 mRNA] (PMID 26278786)
- 2-(4-morpholinyl)-8-phenyl-4H-1-benzopyran-4-one inhibits the reaction [ascorbate-2-phosphate results in increased secretion of IGF1 protein] (PMID 19416266)
- 2-(4-morpholinyl)-8-phenyl-4H-1-benzopyran-4-one inhibits the reaction [IGF1 protein results in decreased susceptibility to 1-Methyl-4-phenylpyridinium] (PMID 20064577)
- 2-(4-morpholinyl)-8-phenyl-4H-1-benzopyran-4-one inhibits the reaction [IGF1 protein results in increased activity of MTR protein] (PMID 14745455)
- 2-(4-morpholinyl)-8-phenyl-4H-1-benzopyran-4-one inhibits the reaction [IGF1 protein results in increased expression of and affects the localization of [ITGA5 protein binds to ITGB3 protein]] (PMID 16465378)
- 2-(4-morpholinyl)-8-phenyl-4H-1-benzopyran-4-one inhibits the reaction [IGF1 protein results in increased expression of MYCN protein] (PMID 12569580)
- 2-(4-morpholinyl)-8-phenyl-4H-1-benzopyran-4-one inhibits the reaction [IGF1 protein results in increased phosphorylation of RPS6KB1 protein] (PMID 15297429)
- 2-(4-morpholinyl)-8-phenyl-4H-1-benzopyran-4-one inhibits the reaction [IGF1 protein results in increased phosphorylation of RPS6 protein] (PMID 15297429)
- 2-(4-morpholinyl)-8-phenyl-4H-1-benzopyran-4-one inhibits the reaction [IGF1 protein results in increased secretion of IGFBP3 protein] (PMID 16682453)
- 2-(4-morpholinyl)-8-phenyl-4H-1-benzopyran-4-one inhibits the reaction [IGF1 protein results in increased secretion of VEGFA protein] (PMID 16682453)
- 2-(4-morpholinyl)-8-phenyl-4H-1-benzopyran-4-one inhibits the reaction [IGF2 protein results in increased expression of STS mRNA] (PMID 24055520)
- 2-(4-morpholinyl)-8-phenyl-4H-1-benzopyran-4-one affects the reaction [1-Methyl-4-phenylpyridinium affects the expression of IGFBP3 mRNA] (PMID 12710931)
- 2-(4-morpholinyl)-8-phenyl-4H-1-benzopyran-4-one inhibits the reaction [Lipopolysaccharides results in increased phosphorylation of IKBKB protein] (PMID 18789402)
- [2-(4-morpholinyl)-8-phenyl-4H-1-benzopyran-4-one co-treated with Benzo(a)pyrene] results in increased expression of IL18 protein (PMID 30726812)
- 2-(4-morpholinyl)-8-phenyl-4H-1-benzopyran-4-one inhibits the reaction [Digitoxin inhibits the reaction [IL1B protein results in increased activity of NFKB1 protein]] (PMID 19446813)
- 2-(4-morpholinyl)-8-phenyl-4H-1-benzopyran-4-one inhibits the reaction [IL1B protein results in increased activity of MMP12 protein] (PMID 16359550)
- 2-(4-morpholinyl)-8-phenyl-4H-1-benzopyran-4-one inhibits the reaction [IL1B protein results in increased expression of MMP12 mRNA] (PMID 16359550)
- 2-(4-morpholinyl)-8-phenyl-4H-1-benzopyran-4-one inhibits the reaction [Oxygen deficiency results in increased expression of IL1B mRNA] (PMID 26974319)
- 2-(4-morpholinyl)-8-phenyl-4H-1-benzopyran-4-one inhibits the reaction [Oxygen deficiency results in increased secretion of IL1B protein] (PMID 26974319)
- 2-(4-morpholinyl)-8-phenyl-4H-1-benzopyran-4-one promotes the reaction [Benzo(a)pyrene results in increased expression of IL1B protein] (PMID 30726812)
- 2-(4-morpholinyl)-8-phenyl-4H-1-benzopyran-4-one promotes the reaction [rhodojaponin II inhibits the reaction [TNF protein results in increased expression of IL1B mRNA]] (PMID 32613688)
- 2-(4-morpholinyl)-8-phenyl-4H-1-benzopyran-4-one promotes the reaction [rhodojaponin II inhibits the reaction [TNF protein results in increased secretion of IL1B protein]] (PMID 32613688)
- 2-(4-morpholinyl)-8-phenyl-4H-1-benzopyran-4-one inhibits the reaction [IL2 protein results in increased phosphorylation of RPS6 protein] (PMID 15778701)
